glutaric acid
Gallus gallus, Comparative Toxicogenomics Database, MeSH C035736

Effects on cell and tissue processes:
- glutaric acid results in decreased cell population proliferation, in Embryo, Nonmammalian, Telencephalon, Neurons, Cells, Cultured (PMID 10759157)
- Dizocilpine Maleate inhibits the reaction [glutaric acid results in increased necrotic cell death], in Embryo, Nonmammalian, Telencephalon, Neurons, Cells, Cultured (PMID 10759157)
- glutaric acid results in increased necrotic cell death, in Embryo, Nonmammalian, Telencephalon, Neurons, Cells, Cultured (PMID 10759157)
- GRIN2B protein affects the reaction [glutaric acid results in increased necrotic cell death], in Embryo, Nonmammalian, Telencephalon, Neurons, Cells, Cultured (PMID 10759157)
- ifenprodil inhibits the reaction [glutaric acid results in increased necrotic cell death], in Embryo, Nonmammalian, Telencephalon, Neurons, Cells, Cultured (PMID 10759157)
